Organism: Mus musculus

Ligands in cell-cell communication lists:
1. Calca (Calcitonin gene-related peptide 1): listed by ConnectomeDB2025, Ding 2016; PMID 22315449
2. Adm (Pro-adrenomedullin): listed by Ding 2016
3. Adm2 (Protein ADM2): listed by Ding 2016

Receptor: Crcp
Protein name: DNA-directed RNA polymerase III subunit RPC9